EC 4.1.2.13, fructose-bisphosphate aldolase (SABIO-RK enzyme)
Other names: D-fructose-1,6-bisphosphate D-glyceraldehyde-3-phosphate-lyase (glycerone-phosphate-forming); aldolase; fructose-1,6-bisphosphate triosephosphate-lyase; fructose diphosphate aldolase; diphosphofructose aldolase; fructose 1,6-diphosphate aldolase; ketose 1-phosphate aldolase; phosphofructoaldolase; zymohexase; fructoaldolase; fructose 1-phosphate aldolase; fructose 1-monophosphate aldolase; 1,6-Diphosphofructose aldolase; SMALDO; D-fructose-1,6-bisphosphate D-glyceraldehyde-3-phosphate-lyase
Class: Lyases > Carbon-carbon lyases > Aldehyde-lyases

Reactions measured:
- beta-D-Fructose 1,6-bisphosphate <-> D-Glyceraldehyde 3-phosphate + Glycerone phosphate
- Sedoheptulose 1,7-bisphosphate <-> Glycerone phosphate + D-Erythrose 4-phosphate
- D-Fructose 1-phosphate <-> Glycerone phosphate + D-Glyceraldehyde
- D-Fructose 1,6-bisphosphate <-> D-Glyceraldehyde 3-phosphate + Glycerone phosphate
- D-Tagatose 1,6-bisphosphate <-> D-Glyceraldehyde 3-phosphate + Glycerone phosphate
- 2-Deoxy-5-keto-D-gluconic acid 6-phosphate <-> Glycerone phosphate + 3-Oxopropanoate
- D-Xylulose 1-phosphate <-> Glycerone phosphate + Glycolaldehyde
- D-Glycero-D-altro-octulose 1,8-bisphosphate <-> Glycerone phosphate + D-Ribose 5-phosphate
- D-Glycero-D-ido-octulose 1,8-bisphosphate <-> Glycerone phosphate + D-Arabinose 5-phosphate
- [(2R,3S,4S,5R)-3,4,5-trihydroxy-5-(phosphonohydroxymethyl)oxolan-2-yl]methyl phosphate <-> Glyceraldehyde 3-phosphate + 4-Hydroxy-3-oxobutylphosphonate
- Glycerone phosphate + Hexacyanoferrate(III) <-> Hexacyanoferrate(II) + Hydroxypyruvaldehyde phosphate
- D-Fructose 1,6-bisphosphate + Hexacyanoferrate(III) <-> D-Glyceraldehyde 3-phosphate + Hexacyanoferrate(II) + Hydroxypyruvaldehyde phosphate
- Sedoheptulose 1-phosphate <-> Glycerone phosphate + Erythrose